Acetylcholine
Suncus murinus, Comparative Toxicogenomics Database, MeSH D000109

Effects on cell and tissue processes:
- Acetylcholine results in decreased regulation of blood pressure, in Blood Vessels (PMID 8341030)
- Acetylcholine results in decreased regulation of heart rate, in Heart (PMID 8341030)
